# ModE3 regulon

Organism: Acidovorax sp. JS42
Source: RegPrecise 3
Regulator type: Transcription factor
Regulation mode: repressor (activator)
Size: 8 genes in 2 operons
Method: comparative genomics reconstruction; positions are relative to the first gene's start codon

Regulated operons:
Operon Ajs_3943-Ajs_3944-Ajs_3945-Ajs_3946-Ajs_3947
  Site: CTATGCAAATCTTTTCATAG at -65 (score 6.4)
  Ajs_3943: NADH-dependent dehydrogenase, iron-sulfur binding protein
  Ajs_3944: Tungsten-containing aldehyde ferredoxin oxidoreductase
  Ajs_3945: NADH-dependent dehydrogenase, NADH-binding subunit
  Ajs_3946: Conserved hypothetical protein
  Ajs_3947: Conserved hypothetical protein
Operon tupA-tupC-tupB
  Site: CTATGCACAAGTTTTCATAT at -58 (score 5.9)
  tupA (Ajs_3129): Tungstate ABC-type transporter, permease protein
  tupC (Ajs_3128): Tungstate ABC-type transporter, ATP-binding protein
  tupB (Ajs_3127): Tungstate ABC-type transporter, substrate-binding protein

Biological process: Tungsten homeostasis
Effector: Tungsten
Regulator family: ModE
Regulator locus tag: Ajs_3130
Regulog: ModE3 - Comamonadaceae
